One subsystem of OptFlux repository model iAL1006, a genome-scale metabolic model of an organism that the file does not name: 114 reactions and 42 genes.

1. nitrite permease
   nitrite_HNO2 [cytosol] ⇌ nitrite_HNO2 [extracellular]

2. xylitol permease
   xylitol_C5H12O5 [cytosol] ⇌ xylitol_C5H12O5 [extracellular]

3. sulfide permease
   H2S_H2S [cytosol] ⇌ H2S_H2S [extracellular]

4. xanthine permease
   xanthine_C5H4N4O2 [cytosol] ⇌ xanthine_C5H4N4O2 [extracellular]

5. xylans permease
   xylans_C5H8O4 [extracellular] ⇌ xylans_C5H8O4 [cytosol]

6. uridine permease
   uridine_C9H12N2O6 [cytosol] ⇌ uridine_C9H12N2O6 [extracellular]
   Genes: Pc20g01900 or Pc13g12140

7. valerate permease
   valerate_C5H10O2 [cytosol] ⇌ valerate_C5H10O2 [extracellular]

8. uracil permease
   uracil_C4H4N2O2 [cytosol] ⇌ uracil_C4H4N2O2 [extracellular]
   Genes: Pc20g01900 or Pc13g12140

9. urea permease
   urea_CH4N2O [cytosol] ⇌ urea_CH4N2O [extracellular]

10. trehalose permease
   alpha,alpha-trehalose_C12H22O11 [cytosol] ⇌ alpha,alpha-trehalose_C12H22O11 [extracellular]
   Genes: Pc22g07870 or Pc22g21260

11. sulfur permease
   sulfur_S [cytosol] ⇌ sulfur_S [extracellular]

12. sulfate permease
   sulfate_H2O4S [cytosol] ⇌ sulfate_H2O4S [extracellular]
   Genes: Pc16g10020 or Pc21g19360

13. phosphate permease
   phosphate_H3O4P [extracellular] ⇌ phosphate_H3O4P [cytosol]

14. pimelate permease
   pimelate_C7H12O4 [extracellular] ⇌ pimelate_C7H12O4 [cytosol]

15. propanoate permease
   propionate_C3H6O2 [extracellular] ⇌ propionate_C3H6O2 [cytosol]

16. pyruvate permease
   pyruvate_C3H4O3 [extracellular] ⇌ pyruvate_C3H4O3 [cytosol]

17. quinolinate permease
   quinolinate_C7H5NO4 [cytosol] ⇌ quinolinate_C7H5NO4 [extracellular]

18. ribose permease
   D-ribose_C5H10O5 [extracellular] ⇌ D-ribose_C5H10O5 [cytosol]

19. starch permease
   starch_C6H10O5 [extracellular] ⇌ starch_C6H10O5 [cytosol]

20. succinate permease
   succinate_C4H6O4 [extracellular] ⇌ succinate_C4H6O4 [cytosol]

21. 4-aminobenzoate permease
   4-aminobenzoate_C7H7NO2 [cytosol] ⇌ 4-aminobenzoate_C7H7NO2 [extracellular]

22. 2-hydroxybenzylpenicillin permease
   2-hydroxybenzylpenicillin_C16H18N2O5S [cytosol] ⇌ 2-hydroxybenzylpenicillin_C16H18N2O5S [extracellular]

23. ethylnitronate permease
   ethylnitronate_C2H4NO2 [cytosol] ⇌ ethylnitronate_C2H4NO2 [extracellular]

24. 2-oxoglutarate permease
   2-oxoglutarate_C5H6O5 [cytosol] ⇌ 2-oxoglutarate_C5H6O5 [extracellular]

25. 8-hydroxypenillic acid permease
   8-hydroxypenillic acid_C9H12N2O5S [cytosol] ⇌ 8-hydroxypenillic acid_C9H12N2O5S [extracellular]

26. 6-oxo-piperidine-2-carboxylate permease
   6-oxopiperidine-2-carboxylate_C6H9NO3 [cytosol] ⇌ 6-oxopiperidine-2-carboxylate_C6H9NO3 [extracellular]

27. thiamin permease
   thiamin_C12H17N4OS [cytosol] ⇌ thiamin_C12H17N4OS [extracellular]
   Genes: Pc20g01900 or Pc13g12140

28. adenine permease
   adenine_C5H5N5 [cytosol] ⇌ adenine_C5H5N5 [extracellular]
   Genes: Pc22g19850

29. ammonium permease
   NH3_H3N [cytosol] ⇌ NH3_H3N [extracellular]
   Genes: (Pc13g13490 or Pc21g11070) or Pc22g08510

30. alpha-D-glucose permease
   alpha-D-glucose_C6H12O6 [extracellular] ⇌ alpha-D-glucose_C6H12O6 [cytosol]
   Genes: (((((((Pc15g00090 or Pc20g09100) or Pc13g12490) or Pc21g14040) or Pc12g14250) or Pc12g14880) or Pc13g15980) or Pc22g03020) or Pc20g01780

31. benzylpenicilloic acid permease
   benzylpenicilloic acid_C16H20N2O5S [cytosol] ⇌ benzylpenicilloic acid_C16H20N2O5S [extracellular]

32. anthranilate permease
   anthranilate_C7H7NO2 [cytosol] ⇌ anthranilate_C7H7NO2 [extracellular]

33. 6-aminopenicillanate permease
   6-aminopenicillanate_C8H12N2O3S [cytosol] ⇌ 6-aminopenicillanate_C8H12N2O3S [extracellular]

34. 4-hydroxyphenoxymethylpenicillin permease
   4-hydroxyphenoxymethylpenicillin_C16H18N2O6S [cytosol] ⇌ 4-hydroxyphenoxymethylpenicillin_C16H18N2O6S [extracellular]

35. choline transport protein
   choline_C5H14NO [extracellular] ⇌ choline_C5H14NO [cytosol]
   Genes: Pc14g00960 or Pc21g09400

36. chitosan permease
   chitosan_C6H11NO4 [extracellular] ⇌ chitosan_C6H11NO4 [cytosol]

37. cellobiose permease
   cellobiose_C12H22O11 [extracellular] ⇌ cellobiose_C12H22O11 [cytosol]
   Genes: Pc22g07870 or Pc22g21260

38. cellobiono-1,5-lactone permease
   cellobiono-1,5-lactone_C12H20O11 [extracellular] ⇌ cellobiono-1,5-lactone_C12H20O11 [cytosol]

39. cytosine permease
   cytosine_C4H5N3O [extracellular] ⇌ cytosine_C4H5N3O [cytosol]
   Genes: Pc22g19850

40. cyanate permease
   cyanate_CHNO [extracellular] ⇌ cyanate_CHNO [cytosol]

41. citrate permease
   citrate_C6H8O7 [extracellular] ⇌ citrate_C6H8O7 [cytosol]

42. beta-D-glucose permease
   beta-D-glucose_C6H12O6 [extracellular] ⇌ beta-D-glucose_C6H12O6 [cytosol]
   Genes: (((((((Pc15g00090 or Pc20g09100) or Pc13g12490) or Pc21g14040) or Pc12g14250) or Pc12g14880) or Pc13g15980) or Pc22g03020) or Pc20g01780

43. beta-alanine permease
   beta-alanine_C3H7NO2 [extracellular] ⇌ beta-alanine_C3H7NO2 [cytosol]

44. benzylpenicilloic acid permease
   phenoxymethylpenicilloic acid_C16H20N2O6S [cytosol] ⇌ phenoxymethylpenicilloic acid_C16H20N2O6S [extracellular]

45. FNM permease
   FMN_C17H21N4O9P [extracellular] ⇌ FMN_C17H21N4O9P [cytosol]

46. D-xylose permease
   D-xylose_C5H10O5 [extracellular] ⇌ D-xylose_C5H10O5 [cytosol]

47. D-glucosamine permease
   D-glucosamine_C6H13NO5 [extracellular] ⇌ D-glucosamine_C6H13NO5 [cytosol]

48. D-gluconate permease
   D-gluconate_C6H12O7 [extracellular] ⇌ D-gluconate_C6H12O7 [cytosol]

49. D-mannose permease
   D-mannose_C6H12O6 [extracellular] ⇌ D-mannose_C6H12O6 [cytosol]

50. D-mannose permease
   D-mannose_C6H12O6 [extracellular] → D-mannose_C6H12O6 [cytosol]
   Genes: (((((((Pc15g00090 or Pc20g09100) or Pc13g12490) or Pc21g14040) or Pc12g14250) or Pc12g14880) or Pc13g15980) or Pc22g03020) or Pc20g01780

51. D-arabitol permease
   D-arabinitol_C5H12O5 [extracellular] ⇌ D-arabinitol_C5H12O5 [cytosol]

52. D-arabinose permease
   D-arabinose_C5H10O5 [extracellular] ⇌ D-arabinose_C5H10O5 [cytosol]

53. D-galactose permease
   D-galactose_C6H12O6 [extracellular] ⇌ D-galactose_C6H12O6 [cytosol]
   Genes: (((((((Pc15g00090 or Pc20g09100) or Pc13g12490) or Pc21g14040) or Pc12g14250) or Pc12g14880) or Pc13g15980) or Pc22g03020) or Pc20g01780

54. D-fruktose permease
   D-fructose_C6H12O6 [extracellular] ⇌ D-fructose_C6H12O6 [cytosol]
   Genes: (((((((Pc15g00090 or Pc20g09100) or Pc13g12490) or Pc21g14040) or Pc12g14250) or Pc12g14880) or Pc13g15980) or Pc22g03020) or Pc20g01780

55. guanine permease
   guanine_C5H5N5O [cytosol] ⇌ guanine_C5H5N5O [extracellular]
   Genes: Pc22g19850

56. growth
   biomass [cytosol] → biomass [extracellular]

57. glycolate permease
   glycolate_C2H4O3 [extracellular] ⇌ glycolate_C2H4O3 [cytosol]

58. glycogen permease
   glycogen_C6H10O5 [cytosol] ⇌ glycogen_C6H10O5 [extracellular]

59. glycine permease
   glycine_C2H5NO2 [cytosol] ⇌ glycine_C2H5NO2 [extracellular]
   Genes: (((Pc21g04450 or Pc13g03760) or Pc13g03760) or Pc12g14370) or Pc22g02240

60. glycerol permease
   glycerol_C3H8O3 [extracellular] ⇌ glycerol_C3H8O3 [cytosol]

61. glutathione permease
   glutathione_C10H17N3O6S [cytosol] ⇌ glutathione_C10H17N3O6S [extracellular]

62. glucose permease
   D-glucose_C6H12O6 [extracellular] ⇌ D-glucose_C6H12O6 [cytosol]

63. gaba permease
   gamma-aminobutyrate_C4H9NO2 [cytosol] ⇌ gamma-aminobutyrate_C4H9NO2 [extracellular]
   Genes: Pc12g07090

64. fumarate permease
   fumarate_C4H4O4 [extracellular] ⇌ fumarate_C4H4O4 [cytosol]

65. H2SO3 permease
   sulfite_H2O3S [cytosol] ⇌ sulfite_H2O3S [extracellular]

66. hexanoylpenicillin permease
   hexanoylpenicillin_C14H22N2O4S [cytosol] ⇌ hexanoylpenicillin_C14H22N2O4S [extracellular]

67. hypoxanthine permease
   hypoxanthine_C5H4N4O [extracellular] ⇌ hypoxanthine_C5H4N4O [cytosol]

68. isocitrate permease
   isocitrate_C6H8O7 [extracellular] ⇌ isocitrate_C6H8O7 [cytosol]

69. isopenicillin N permease
   isopenicillin N_C14H21N3O6S [cytosol] ⇌ isopenicillin N_C14H21N3O6S [extracellular]

70. L-2-aminoadipate permease
   L-2-aminoadipate_C6H11NO4 [cytosol] ⇌ L-2-aminoadipate_C6H11NO4 [extracellular]

71. L-alanine permease
   L-alanine_C3H7NO2 [extracellular] ⇌ L-alanine_C3H7NO2 [cytosol]
   Genes: (((Pc21g04450 or Pc13g03760) or Pc13g03760) or Pc12g14370) or Pc22g02240

72. L-arabinose permease
   L-arabinose_C5H10O5 [cytosol] ⇌ L-arabinose_C5H10O5 [extracellular]

73. L-arabitol permease
   L-arabinitol_C5H12O5 [extracellular] ⇌ L-arabinitol_C5H12O5 [cytosol]

74. L-arginine permease
   L-arginine_C6H14N4O2 [extracellular] ⇌ L-arginine_C6H14N4O2 [cytosol]
   Genes: ((((((Pc21g04450 or Pc13g03760) or Pc13g03760) or Pc12g14370) or Pc22g02240) or Pc16g03940) or Pc22g09290) or Pc12g05510

75. L-aspartate permease
   L-aspartate_C4H7NO4 [extracellular] ⇌ L-aspartate_C4H7NO4 [cytosol]
   Genes: ((((Pc21g04450 or Pc13g03760) or Pc13g03760) or Pc12g14370) or Pc22g02240) or Pc20g00360

76. L-citrulline permease
   L-citrulline_C6H13N3O3 [extracellular] ⇌ L-citrulline_C6H13N3O3 [cytosol]

77. L-asparagine permease
   L-asparagine_C4H8N2O3 [extracellular] ⇌ L-asparagine_C4H8N2O3 [cytosol]
   Genes: (((Pc21g04450 or Pc13g03760) or Pc13g03760) or Pc12g14370) or Pc22g02240

78. L-dopaquinone permease
   L-dopaquinone_C9H9NO4 [cytosol] ⇌ L-dopaquinone_C9H9NO4 [extracellular]

79. L-glutamate permease
   L-glutamate_C5H9NO4 [cytosol] ⇌ L-glutamate_C5H9NO4 [extracellular]
   Genes: ((((Pc21g04450 or Pc13g03760) or Pc13g03760) or Pc12g14370) or Pc22g02240) or Pc20g00360

80. L-cysteine permease
   L-cysteine_C3H7NO2S [cytosol] ⇌ L-cysteine_C3H7NO2S [extracellular]
   Genes: (((Pc21g04450 or Pc13g03760) or Pc13g03760) or Pc12g14370) or Pc22g02240

81. L-cystine permease
   L-cystine_C6H12N2O4S2 [cytosol] ⇌ L-cystine_C6H12N2O4S2 [extracellular]

82. L-homocysteine permease
   L-homocysteine_C4H9NO2S [cytosol] ⇌ L-homocysteine_C4H9NO2S [extracellular]

83. L-glutamine permease
   L-glutamine_C5H10N2O3 [cytosol] ⇌ L-glutamine_C5H10N2O3 [extracellular]
   Genes: (((Pc21g04450 or Pc13g03760) or Pc13g03760) or Pc12g14370) or Pc22g02240

84. L-histidine permease
   L-histidine_C6H9N3O2 [extracellular] ⇌ L-histidine_C6H9N3O2 [cytosol]
   Genes: (((Pc21g04450 or Pc13g03760) or Pc13g03760) or Pc12g14370) or Pc22g02240

85. L-methionine permease
   L-methionine_C5H11NO2S [extracellular] ⇌ L-methionine_C5H11NO2S [cytosol]
   Genes: ((((Pc21g04450 or Pc13g03760) or Pc13g03760) or Pc12g14370) or Pc22g02240) or Pc18g03480

86. L-ornithine permease
   L-ornithine_C5H12N2O2 [cytosol] ⇌ L-ornithine_C5H12N2O2 [extracellular]

87. L-phenylalanine permease
   L-phenylalanine_C9H11NO2 [extracellular] ⇌ L-phenylalanine_C9H11NO2 [cytosol]
   Genes: (((Pc21g04450 or Pc13g03760) or Pc13g03760) or Pc12g14370) or Pc22g02240

88. L-proline permease
   L-proline_C5H9NO2 [cytosol] ⇌ L-proline_C5H9NO2 [extracellular]
   Genes: (((Pc21g04450 or Pc13g03760) or Pc13g03760) or Pc12g14370) or Pc22g02240

89. L-iditol permease
   L-iditol_C6H14O6 [extracellular] ⇌ L-iditol_C6H14O6 [cytosol]

90. L-isoleucine permease
   L-isoleucine_C6H13NO2 [cytosol] ⇌ L-isoleucine_C6H13NO2 [extracellular]
   Genes: (((Pc21g04450 or Pc13g03760) or Pc13g03760) or Pc12g14370) or Pc22g02240

91. L-leucine permease
   L-leucine_C6H13NO2 [cytosol] ⇌ L-leucine_C6H13NO2 [extracellular]
   Genes: (((Pc21g04450 or Pc13g03760) or Pc13g03760) or Pc12g14370) or Pc22g02240

92. L-lysine permease
   L-lysine_C6H14N2O2 [cytosol] ⇌ L-lysine_C6H14N2O2 [extracellular]
   Genes: ((((Pc21g04450 or Pc13g03760) or Pc13g03760) or Pc12g14370) or Pc22g02240) or Pc14g00150

93. L-ribulose permease
   L-ribulose_C5H10O5 [extracellular] → L-ribulose_C5H10O5 [cytosol]

94. L-serine permease
   L-serine_C3H7NO3 [extracellular] ⇌ L-serine_C3H7NO3 [cytosol]
   Genes: (((Pc21g04450 or Pc13g03760) or Pc13g03760) or Pc12g14370) or Pc22g02240

95. L-sorbose permease
   L-sorbose_C6H12O6 [cytosol] ⇌ L-sorbose_C6H12O6 [extracellular]

96. maltotriose permease
   maltotriose_C18H32O16 [extracellular] ⇌ maltotriose_C18H32O16 [cytosol]

97. mannan permease
   mannans_C6H10O5 [extracellular] ⇌ mannans_C6H10O5 [cytosol]

98. malate permease
   (S)-malate_C4H6O5 [extracellular] ⇌ (S)-malate_C4H6O5 [cytosol]

99. maltose permease
   maltose_C12H22O11 [extracellular] ⇌ maltose_C12H22O11 [cytosol]
   Genes: (((Pc12g01810 or Pc12g07880) or Pc20g12640) or Pc22g07870) or Pc22g21260

100. L-tyrosine permease
   L-tyrosine_C9H11NO3 [extracellular] ⇌ L-tyrosine_C9H11NO3 [cytosol]
   Genes: (((Pc21g04450 or Pc13g03760) or Pc13g03760) or Pc12g14370) or Pc22g02240

101. L-valine permease
   L-valine_C5H11NO2 [cytosol] ⇌ L-valine_C5H11NO2 [extracellular]
   Genes: (((Pc21g04450 or Pc13g03760) or Pc13g03760) or Pc12g14370) or Pc22g02240

102. L-threonine permease
   L-threonine_C4H9NO3 [cytosol] ⇌ L-threonine_C4H9NO3 [extracellular]
   Genes: (((Pc21g04450 or Pc13g03760) or Pc13g03760) or Pc12g14370) or Pc22g02240

103. L-tryptophan permease
   L-tryptophan_C11H12N2O2 [extracellular] ⇌ L-tryptophan_C11H12N2O2 [cytosol]
   Genes: ((((((Pc21g04450 or Pc13g03760) or Pc13g03760) or Pc12g14370) or Pc22g02240) or Pc21g14020) or Pc13g03300) or Pc12g08690

104. mannitol permease
   D-mannitol_C6H14O6 [extracellular] ⇌ D-mannitol_C6H14O6 [cytosol]

105. myo-inositol permease
   myo-inositol_C6H12O6 [extracellular] ⇌ myo-inositol_C6H12O6 [cytosol]
   Genes: (Pc13g01920 or Pc16g03650) or Pc20g00130

106. melibiose permease
   melibiose_C12H22O11 [extracellular] ⇌ melibiose_C12H22O11 [cytosol]

107. phenoxymethylpenicillin permease
   phenoxymethylpenicillin_C16H18N2O5S [extracellular] ⇌ phenoxymethylpenicillin_C16H18N2O5S [cytosol]

108. penicillin G permease
   benzylpenicillin_C16H18N2O4S [extracellular] ⇌ benzylpenicillin_C16H18N2O4S [cytosol]

109. oxaloacetate permease
   oxaloacetate_C4H4O5 [extracellular] ⇌ oxaloacetate_C4H4O5 [cytosol]

110. oxalate permease
   oxalate_C2H2O4 [extracellular] ⇌ oxalate_C2H2O4 [cytosol]

111. octanoylpenicillin permease
   octanoylpenicillin_C16H26N2O4S [extracellular] ⇌ octanoylpenicillin_C16H26N2O4S [cytosol]

112. nitrate permease
   nitrate_NO3 [extracellular] ⇌ nitrate_NO3 [cytosol]
   Genes: Pc13g11470

113. nicotinamide permease
   nicotinamide_C6H6N2O [extracellular] ⇌ nicotinamide_C6H6N2O [cytosol]

114. N-acetyl-D-glucosamine permease
   N-acetyl-D-glucosamine_C8H15NO6 [extracellular] ⇌ N-acetyl-D-glucosamine_C8H15NO6 [cytosol]

Subsystem: Transport, plasma membrane